Reaction: 1-18:1(9Z)-2-lysophosphatidylcholine + (6Z,9Z,12Z)-octadecatrienoyl-CoA = Phosphatidylcholine(18:1(9Z)/18:3(6Z,9Z,12Z)) + CoA
Not balanced or not checked.
Compounds:
- 1-18:1(9Z)-2-lysophosphatidylcholine (MNXM1091652; biggM:1agpc181)
- (6Z,9Z,12Z)-octadecatrienoyl-CoA (MNXM1104071; chebi:57363), C39H60N7O17P3S, charge -4, SMILES CCCCC/C=C\C/C=C\C/C=C\CCCCC(=O)SCCNC(=O)CCNC(=O)[C@H](O)C(C)(C)COP(=O)([O-])OP(=O)([O-])OC[C@H]1O[C@@H](N2C=NC3=C2N=CN=C3N)[C@H](O)[C@@H]1OP(=O)([O-])[O-]
- Phosphatidylcholine(18:1(9Z)/18:3(6Z,9Z,12Z)) (MNXM1093768; biggM:pc1819Z183n6)
- CoA (MNXM727276; chebi:57287), C21H32N7O16P3S, charge -4, SMILES CC(C)(COP(=O)([O-])OP(=O)([O-])OC[C@H]1O[C@@H](N2C=NC3=C2N=CN=C3N)[C@H](O)[C@@H]1OP(=O)([O-])[O-])[C@@H](O)C(=O)NCCC(=O)NCCS

The same reaction in each source database:
- BiGG: Coenzyme A + Phosphatidylcholine(18:1(9Z)/18:3(6Z,9Z,12Z)) = Gamma-linolenoyl-CoA + 1-18:1(9Z)-2-lysophosphatidylcholine

Names: 2-lysophosphatidylcholine O-acyl transferase (18:1(9Z)/18:3(6Z,9Z,12Z))

Source identifiers: BiGG LPCAT_OLE_GLNA_sn2_c
MetaNetX MNXR159306
